Ceramides
Canis lupus familiaris, Comparative Toxicogenomics Database, MeSH D002518

Effects on cell and tissue processes:
- [RV 538 results in decreased glycosphingolipid biosynthetic process] which results in increased abundance of Ceramides, in Madin Darby Canine Kidney Cells (PMID 8086032)
